Fkbp1a (MGI:MGI:95541)
GO-CAM causal activity model. Organism: Mus musculus.

Annotated activities:
- Fkbp1a has FK506 binding [direct assay: PMID 1722474]
- Fkbp1a has identical protein binding; input Fkbp1a [physical interaction: PMID 22750946]
- Fkbp1a acts causally upstream of or within cytokine-mediated signaling pathway [mutant phenotype: PMID 14605212]
- Fkbp1a acts causally upstream of or within response to caffeine [mutant phenotype: PMID 15289441]
- Fkbp1a acts causally upstream of or within muscle contraction [mutant phenotype: PMID 15289441]
- Fkbp1a acts causally upstream of or within T cell proliferation [mutant phenotype: PMID 14605212]
- Fkbp1a acts causally upstream of or within release of sequestered calcium ion into cytosol [mutant phenotype: PMID 15289441]
- Fkbp1a has protein binding; input Ryr1 [physical interaction: PMID 12704193]
Other statements:
- Fkbp1a (located in membrane) [direct assay: PMID 12704193]
- Fkbp1a (located in sarcoplasmic reticulum membrane) [direct assay: PMID 14592808]